gaba
Organism: Homo sapiens
Source: HGNC, functional category of intercellular communication
Parent category: receptor

Members (21):
GABBR1, GABBR2, GABRA1, GABRA2, GABRA3, GABRA4, GABRA5, GABRA6, GABRB1, GABRB2, GABRB3, GABRD, GABRE, GABRG1, GABRG2, GABRG3, GABRP, GABRQ, GABRR1, GABRR2, GABRR3